Paraoxon
Drosophila melanogaster, Comparative Toxicogenomics Database, MeSH D010261

Paraoxon results in decreased activity of protein:
- Ace (PMID 17223333)

Interactions in context:
- ACHE protein affects the susceptibility to Paraoxon (PMID 8016090)
- ACHE protein mutant form results in decreased susceptibility to Paraoxon (PMID 8016090)
